Organism: Saccharomyces cerevisiae S288c
Source: YEASTRACT+
Targets: 37 genes: 0 with DNA binding evidence, 37 with expression evidence, 0 with both
Sign: positive means that the factor raises the gene's expression

Microarray analysis - WT vs TF Deletion (indirect evidence; Reimand 2010, PMID 20385592). Strain BY4741; S288C; R1158. Condition: Standard YPD conditions Dataset ewxtracted from The Longhorn Array Database (LAD). Transcription factor gene deletion. Genes negatively regulated (27):
PHO5, PHO89, ATG22, SRD1, YDL158C, RPN4, PCF11, YDR230W, DCV1, RTF1, COS6, COX5B, YIL092W, TRK1, MPS3, BIR1, SEG2, YJU2, NTR2, RSO55, RCH1, ALD4, SWD1, FUR4, CHS3,
SCO2, YFL013W-A

Microarray analysis - WT vs TF Deletion (indirect evidence; Reimand 2010, PMID 20385592). Strain BY4741; S288C; R1158. Condition: Standard YPD conditions Dataset ewxtracted from The Longhorn Array Database (LAD). Transcription factor gene deletion. Genes positively regulated (10):
TIM22, YDL199C, ISD11, CUP1-1, CUP1-2, OSH3, SDH2, RFA2, MUM3, SWI1

Regulon: MDS3 regulon
Systematic name: YGL197W
Product: Mds3p
